Reaction: 4-(N-Nitrosomethylamino)-1-(3-pyridyl)-1-butanone <=> 4-(Methylnitrosamino)-1-(1-oxido-3-pyridinyl)-1-butanone
KEGG reaction R09429

[Equation]
4-(N-Nitrosomethylamino)-1-(3-pyridyl)-1-butanone <=> 4-(Methylnitrosamino)-1-(1-oxido-3-pyridinyl)-1-butanone

[Compounds]
  4-(N-Nitrosomethylamino)-1-(3-pyridyl)-1-butanone (C16453, C10H13N3O2)
  4-(Methylnitrosamino)-1-(1-oxido-3-pyridinyl)-1-butanone (C19602, C10H13N3O3)

[Substrate-product pairs]
  4-(N-Nitrosomethylamino)-1-(3-pyridyl)-1-butanone / 4-(Methylnitrosamino)-1-(1-oxido-3-pyridinyl)-1-butanone (RC02532)

[Pathways]
  Metabolism of xenobiotics by cytochrome P450 (map00980)

[Comment]
  N-oxidation
